L-cystine transport system ATP-binding protein
KEGG ortholog K10010
Symbol: tcyC, tcyN
EC: 7.4.2.1

Pathways
- ABC transporters (map02010)

Functional classification
- KEGG Orthology (KO) > Brite Hierarchies > Protein families: signaling and cellular processes > Transporters
- Enzymes > 7. Translocases > 7.4  Catalysing the translocation of amino acids and peptides > 7.4.2  Linked to the hydrolysis of a nucleoside triphosphate > 7.4.2.1  ABC-type polar-amino-acid transporter
- Transporters > ABC transporters, prokaryotic type > Phosphate and amino acid transporters > Cystine transporter

Genes in model organisms
- Escherichia coli K-12 MG1655: tcyN
- Bacillus subtilis subsp. subtilis 168: tcyC

Cross-references
- COG: COG1126
- GO: 0015184 0015424
- TC: 3.A.1.3.10 3.A.1.3.14 3.A.1.3.28

References
- Walshaw DL et al. Distribution of a sub-class of bacterial ABC polar amino acid transporter and identification of an N-terminal region involved in solute specificity. FEBS Lett 414:397-401 (1997) PMID:9315727
- Berger EA and Heppel LA. A binding protein involved in the transport of cystine and diaminopimelic acid in Escherichia coli. J Biol Chem 247:7684-94 (1972) PMID:4564569
- Burguiere P et al. Three different systems participate in L-cystine uptake in Bacillus subtilis. J Bacteriol 186:4875-84 (2004) doi:10.1128/JB.186.15.4875-4884.2004
